SBML model, repository ICB-DCM/solverstudy: ibrahim3

Organism: Homo sapiens

Compartments: Cytoplasm (size 1) GO:0005737

Species
- Bub3:BubR1: symbol Bub3_BubR1; initial 1.3e-07; UniProt O43684 BUB3; UniProt O60566 BUB1B
- Bub3:BubR1:Cdc20: symbol Bub3_BubR1_Cdc20; initial 0; UniProt Q12834 CDC20; UniProt O60566 BUB1B; UniProt O43684 BUB3
- Cdc20: initial 2.2e-07; UniProt Q12834 CDC20
- Cdc20:C-Mad2: symbol Cdc20_CMad2; initial 0; UniProt Q13257 MAD2L1; UniProt Q12834 CDC20
- MCC: initial 0; GO:0033597; UniProt O60566 BUB1B; UniProt Q13257 MAD2L1; UniProt Q12834 CDC20; UniProt O43684 BUB3
- Mad1:C-Mad2: symbol Mad1_CMad2; initial 5e-08; UniProt Q13257 MAD2L1; UniProt Q9Y6D9 MAD1L1
- Mad1:C-Mad2:O-Mad2*: symbol Mad1_CMad2_OMad2; initial 0; UniProt Q13257 MAD2L1; UniProt Q9Y6D9 MAD1L1
- O-Mad2: symbol OMad2; initial 1.3e-07; UniProt Q13257 MAD2L1. Open conformation of Mad2

Reactions
1. R1 (non-covalent binding): Mad1:C-Mad2 + O-Mad2 <=> Mad1:C-Mad2:O-Mad2*
   rate = Cytoplasm * (u * k1f * Mad1_CMad2 * OMad2 - k1r * Mad1_CMad2_OMad2)
   GO:0032092, GO:0043241, GO:0006461
2. R2 (biochemical reaction): Mad1:C-Mad2:O-Mad2* + Cdc20 => Mad1:C-Mad2 + Cdc20:C-Mad2
   rate = Cytoplasm * u * k2f * Mad1_CMad2_OMad2 * Cdc20
   GO:0032092, GO:0006461
3. R3 (dissociation): Cdc20:C-Mad2 => Cdc20 + O-Mad2
   rate = Cytoplasm * k3f * Cdc20_CMad2
   GO:0043241
4. R4 (non-covalent binding): Cdc20:C-Mad2 + Bub3:BubR1 <=> MCC
   rate = Cytoplasm * (u * k4f * Cdc20_CMad2 * Bub3_BubR1 - k4r * MCC)
   Reactome REACT_36.2, GO:0006461, GO:0043241
5. R5 (non-covalent binding): Bub3:BubR1 + Cdc20 <=> Bub3:BubR1:Cdc20
   rate = Cytoplasm * (u * k5f * Bub3_BubR1 * Cdc20 - k5r * Bub3_BubR1_Cdc20)
   GO:0006461, GO:0043241
6. R6 (non-covalent binding): O-Mad2 + Cdc20 => Cdc20:C-Mad2
   rate = Cytoplasm * kf6 * OMad2 * Cdc20
   GO:0006461

Parameters
const_val_0 = 0; const_val_1 = 1; k1f = 200000; k1r = 0.2; k2f = 1e+07; k3f = 0.01; k4f = 1e+07; k4r = 0.02; k5f = 10000; k5r = 0.2; kf6 = 1000; u = 1

Events
- Microtubule attachment: when time > 2000, set u = const_val_0